Thiobarbituric Acid Reactive Substances
Homo sapiens, Comparative Toxicogenomics Database, MeSH D017392

Interactions in context:
- PON1 gene polymorphism results in increased abundance of Thiobarbituric Acid Reactive Substances (PMID 11810302)
- Dopamine inhibits the reaction [SNCA protein results in increased abundance of Thiobarbituric Acid Reactive Substances] (PMID 27026137)
- geraniol inhibits the reaction [SNCA protein results in increased abundance of Thiobarbituric Acid Reactive Substances] (PMID 27026137)
- SNCA protein results in increased abundance of Thiobarbituric Acid Reactive Substances (PMID 27026137)

Effects on cell and tissue processes:
- [[Rotenone results in increased detection of oxidative stress] which results in increased lipid oxidation] which results in increased abundance of Thiobarbituric Acid Reactive Substances, in Dermis, Fibroblasts, Cell Line (PMID 37394047)
- [4CP.P affects lipid catabolic process] which results in increased abundance of Thiobarbituric Acid Reactive Substances, in K562 Cells (PMID 29430958)
- Arbutin inhibits the reaction [[Ethanol affects lipid catabolic process] which results in increased abundance of Thiobarbituric Acid Reactive Substances], in Hep G2 Cells (PMID 34346143)
- [crocin affects lipid catabolic process] which results in increased abundance of Thiobarbituric Acid Reactive Substances, in Thyroid Gland, Cell Line, Tumor (PMID 32886819)
- [delphinidin affects lipid catabolic process] which results in increased abundance of Thiobarbituric Acid Reactive Substances, in HCT116 Cells (PMID 33955636)
- [dieckol affects lipid catabolic process] which results in increased abundance of Thiobarbituric Acid Reactive Substances, in Pancreas, Cell Line, Tumor (PMID 33051972)
- [Doxorubicin affects lipid catabolic process] which results in increased abundance of Thiobarbituric Acid Reactive Substances, in Thyroid Gland, Cell Line, Tumor (PMID 33331091)
- [epigallocatechin gallate affects lipid catabolic process] which results in increased abundance of Thiobarbituric Acid Reactive Substances, in A549 Cells (PMID 35218280)
- [eriocitrin affects lipid catabolic process] which results in increased abundance of Thiobarbituric Acid Reactive Substances, in MCF-7 Cells (PMID 34724282)
- [Ethanol affects lipid catabolic process] which results in increased abundance of Thiobarbituric Acid Reactive Substances, in Hep G2 Cells (PMID 34346143)
- [GAPDH protein polymorphism affects lipid catabolic process] which results in increased abundance of Thiobarbituric Acid Reactive Substances, in Neurons, Cell Line, Tumor (PMID 29886133)
- GAPDH protein polymorphism promotes the reaction [[Rotenone affects lipid catabolic process] which results in increased abundance of Thiobarbituric Acid Reactive Substances], in Neurons, Cell Line, Tumor (PMID 29886133)
- [[Glucose co-treated with Uric Acid] results in increased lipid catabolic process] which results in increased abundance of Thiobarbituric Acid Reactive Substances, in Hep G2 Cells (PMID 30651350)
- [kirenol affects lipid catabolic process] which results in increased abundance of Thiobarbituric Acid Reactive Substances, in Thyroid Gland, Cell Line, Tumor (PMID 33331091)
- [Rotenone affects lipid catabolic process] which results in increased abundance of Thiobarbituric Acid Reactive Substances, in Neurons, Cell Line, Tumor (PMID 29886133)
- Silymarin inhibits the reaction [[Ethanol affects lipid catabolic process] which results in increased abundance of Thiobarbituric Acid Reactive Substances], in Hep G2 Cells (PMID 34346143)
- [tomentosin affects lipid catabolic process] which results in increased abundance of Thiobarbituric Acid Reactive Substances, in Stomach, Cell Line, Tumor (PMID 32227673)
- [Uric Acid results in increased lipid catabolic process] which results in increased abundance of Thiobarbituric Acid Reactive Substances, in Hep G2 Cells (PMID 30651350)
- [1-Methyl-4-phenylpyridinium results in increased lipid oxidation] which results in increased abundance of Thiobarbituric Acid Reactive Substances, in Neural Stem Cells, Cell Line, Tumor (PMID 31342299)
- 3,5-dimethoxy-4'-hydroxystilbene inhibits the reaction [[tert-Butylhydroperoxide results in increased lipid oxidation] which results in increased abundance of Thiobarbituric Acid Reactive Substances], in Embryo, Mammalian, Fibroblasts, Cells, Cultured (PMID 11316812)
- [[3-(indol-3-yl)propionic acid co-treated with Copper co-treated with [arsenic trichloride results in increased abundance of Arsenic]] results in increased lipid oxidation] which results in increased abundance of Thiobarbituric Acid Reactive Substances, in Liver, Cell Line, Tumor (PMID 35809665)
- [4,4'-bisphenol F results in increased lipid oxidation] which results in increased abundance of Thiobarbituric Acid Reactive Substances, in Erythrocytes (PMID 28259788)
- 6-hydroxy-2,5,7,8-tetramethylchroman-2-carboxylic acid inhibits the reaction [[Fenton's reagent results in increased lipid oxidation] which results in increased abundance of Thiobarbituric Acid Reactive Substances], in Neural Stem Cells, Cell Line, Tumor (PMID 31125207)
- [[acetamiprid co-treated with Agrochemicals] results in increased lipid oxidation] which results in increased abundance of Thiobarbituric Acid Reactive Substances, in Trophoblasts, Cell Line, Transformed (PMID 31935421)
- Acetylcysteine inhibits the reaction [[[acetamiprid co-treated with Agrochemicals] results in increased lipid oxidation] which results in increased abundance of Thiobarbituric Acid Reactive Substances], in Trophoblasts, Cell Line, Transformed (PMID 31935421)
- Acetylcysteine inhibits the reaction [[mancozeb results in increased lipid oxidation] which results in increased abundance of Thiobarbituric Acid Reactive Substances], in Lymphocytes, Cells, Cultured (PMID 27235710)
- Acetylcysteine inhibits the reaction [[Paraquat results in increased lipid oxidation] which results in increased abundance of Thiobarbituric Acid Reactive Substances], in Lymphocytes (PMID 32527420)
- AKT activator SC79 inhibits the reaction [[1-Methyl-4-phenylpyridinium results in increased lipid oxidation] which results in increased abundance of Thiobarbituric Acid Reactive Substances], in Neural Stem Cells, Cell Line, Tumor (PMID 31342299)
- AKT activator SC79 inhibits the reaction [[Rotenone results in increased lipid oxidation] which results in increased abundance of Thiobarbituric Acid Reactive Substances], in Neural Stem Cells, Cell Line, Tumor (PMID 31342299)
- [[arsenic trichloride results in increased abundance of Arsenic] which results in increased lipid oxidation] which results in increased abundance of Thiobarbituric Acid Reactive Substances, in Liver, Cell Line, Tumor (PMID 35809665)
- Ascorbic Acid promotes the reaction [Quercetin inhibits the reaction [[tert-Butylhydroperoxide results in increased lipid oxidation] which results in increased abundance of Thiobarbituric Acid Reactive Substances]], in Erythrocytes (PMID 12818473)
- Ascorbic Acid promotes the reaction [Rutin inhibits the reaction [[tert-Butylhydroperoxide results in increased lipid oxidation] which results in increased abundance of Thiobarbituric Acid Reactive Substances]], in Erythrocytes (PMID 12818473)
- [bisphenol AF results in increased lipid oxidation] which results in increased abundance of Thiobarbituric Acid Reactive Substances, in Erythrocytes (PMID 28259788)
- [bisphenol A results in increased lipid oxidation] which results in increased abundance of Thiobarbituric Acid Reactive Substances, in Erythrocytes (PMID 28259788)
- CALY protein promotes the reaction [[Sodium Chloride, Dietary results in increased lipid oxidation] which results in increased abundance of Thiobarbituric Acid Reactive Substances], in Urine (PMID 30753204)
- Carnosine inhibits the reaction [[cupric chloride results in increased lipid oxidation] which results in increased abundance of Thiobarbituric Acid Reactive Substances], in Erythrocytes (PMID 32745495)
- [[cobalt ferrite binds to Nickel] which results in increased lipid oxidation] which results in increased abundance of Thiobarbituric Acid Reactive Substances, in MCF-7 Cells (PMID 36073959)
- [[Copper co-treated with [arsenic trichloride results in increased abundance of Arsenic]] results in increased lipid oxidation] which results in increased abundance of Thiobarbituric Acid Reactive Substances, in Liver, Cell Line, Tumor (PMID 35809665)
- [Copper results in increased lipid oxidation] which results in increased abundance of Thiobarbituric Acid Reactive Substances, in Liver, Cell Line, Tumor (PMID 35809665)
- [cupric chloride results in increased lipid oxidation] which results in increased abundance of Thiobarbituric Acid Reactive Substances, in Erythrocytes (PMID 32745495)
- [[Dexamethasone co-treated with ascorbate-2-phosphate co-treated with beta-glycerophosphoric acid co-treated with Cholecalciferol] affects lipid oxidation] which affects the abundance of Thiobarbituric Acid Reactive Substances, in Bone and Bones, Cell Line, Tumor (PMID 22940495)
- dihydroresveratrol inhibits the reaction [[tert-Butylhydroperoxide results in increased lipid oxidation] which results in increased abundance of Thiobarbituric Acid Reactive Substances], in Embryo, Mammalian, Fibroblasts, Cells, Cultured (PMID 11316812)
- Emulsions promotes the reaction [Quercetin inhibits the reaction [[Paraquat results in increased lipid oxidation] which results in increased abundance of Thiobarbituric Acid Reactive Substances]], in Lymphocytes (PMID 32527420)
- [Fenton's reagent results in increased lipid oxidation] which results in increased abundance of Thiobarbituric Acid Reactive Substances, in Neural Stem Cells, Cell Line, Tumor (PMID 31125207)
- geraniol inhibits the reaction [[Rotenone results in increased lipid oxidation] which results in increased abundance of Thiobarbituric Acid Reactive Substances], in Neural Stem Cells, Cell Line, Tumor (PMID 30141137)
- [geraniol results in increased lipid oxidation] which results in increased abundance of Thiobarbituric Acid Reactive Substances, in A549 Cells (PMID 32119866)
- [geraniol results in increased lipid oxidation] which results in increased abundance of Thiobarbituric Acid Reactive Substances, in Hep G2 Cells (PMID 32119866)
- [Glucose results in increased lipid oxidation] which results in increased abundance of Thiobarbituric Acid Reactive Substances, in Embryo, Mammalian, Aorta, Thoracic, Muscle, Smooth, Vascular, Cell Line (PMID 20691780)
- lupeol inhibits the reaction [[mancozeb results in increased lipid oxidation] which results in increased abundance of Thiobarbituric Acid Reactive Substances], in Lymphocytes, Cells, Cultured (PMID 27235710)
- [mancozeb results in increased lipid oxidation] which results in increased abundance of Thiobarbituric Acid Reactive Substances, in Lymphocytes, Cells, Cultured (PMID 27235710)
- [Paraquat results in increased lipid oxidation] which results in increased abundance of Thiobarbituric Acid Reactive Substances, in Keratinocytes, Cell Line (PMID 31385236)
- [Paraquat results in increased lipid oxidation] which results in increased abundance of Thiobarbituric Acid Reactive Substances, in Lymphocytes (PMID 32527420)
- Plant Extracts inhibits the reaction [[Fenton's reagent results in increased lipid oxidation] which results in increased abundance of Thiobarbituric Acid Reactive Substances], in Neural Stem Cells, Cell Line, Tumor (PMID 31125207)
- [Porphyrins results in decreased lipid oxidation] which results in decreased abundance of Thiobarbituric Acid Reactive Substances, in Keratinocytes, Cell Line (PMID 31385236)
- [Quartz results in increased lipid oxidation] which results in increased abundance of Thiobarbituric Acid Reactive Substances, in Skin, Fibroblasts, Cells, Cultured (PMID 27381660)
- [Quartz results in increased lipid oxidation] which results in increased abundance of Thiobarbituric Acid Reactive Substances, in Endothelial Cells, Cell Line (PMID 27381660)
- Quercetin inhibits the reaction [[Paraquat results in increased lipid oxidation] which results in increased abundance of Thiobarbituric Acid Reactive Substances], in Lymphocytes (PMID 32527420)
- Quercetin inhibits the reaction [[tert-Butylhydroperoxide results in increased lipid oxidation] which results in increased abundance of Thiobarbituric Acid Reactive Substances], in Erythrocytes (PMID 12818473)
- Resveratrol inhibits the reaction [[tert-Butylhydroperoxide results in increased lipid oxidation] which results in increased abundance of Thiobarbituric Acid Reactive Substances], in Embryo, Mammalian, Fibroblasts, Cells, Cultured (PMID 11316812)
- [Rotenone results in increased lipid oxidation] which results in increased abundance of Thiobarbituric Acid Reactive Substances, in Neural Stem Cells, Cell Line, Tumor (PMID 30141137, 31342299)
- Rutin inhibits the reaction [[tert-Butylhydroperoxide results in increased lipid oxidation] which results in increased abundance of Thiobarbituric Acid Reactive Substances], in Erythrocytes (PMID 12818473)
- [Silver Compounds results in increased lipid oxidation] which results in increased abundance of Thiobarbituric Acid Reactive Substances, in A549 Cells (PMID 36073799)
- [tert-Butylhydroperoxide results in increased lipid oxidation] which results in increased abundance of Thiobarbituric Acid Reactive Substances, in Erythrocytes (PMID 12818473)
- [tert-Butylhydroperoxide results in increased lipid oxidation] which results in increased abundance of Thiobarbituric Acid Reactive Substances, in Embryo, Mammalian, Fibroblasts, Cells, Cultured (PMID 11316812)
- [xanthorrhizol results in increased lipid oxidation] which results in increased abundance of Thiobarbituric Acid Reactive Substances, in A549 Cells (PMID 34664399)
